Pathway figure: Hh signaling in cancer
Paper: Hedgehog signaling mechanism and role in cancer. Jin Jiang. Semin Cancer Biol. ;85:107-122. PMC8492792, F3
Possible Homo sapiens genes, matched automatically to the figure's text: PTCH1, GPR161, SMO, SUFU
Possible Mus musculus genes, matched automatically to the figure's text: Ptch1, Gpr161, Smo, Sufu

Caption: (A) In ligand-independent group of cancers, Hh pathway components are mutated or amplified (as in the case of Gli), leading constitutive pathway activation. (B) In ligand-independent group of cancers, Hh derived from cancer cells act on stromal cells or cancer cells to regulate cancer progression. Cancer cells can also be regulated by Hh derived from stromal cells as in the case of lymphomas and multiple myelomas.
